METTL14 (Homo sapiens): relations recorded in HumanCyc
Pathway Commons derived these pairs by rule from the database's reactions. Any PMIDs belong to those reactions, and may not test the pair.

METTL14 catalyses a step that follows the step catalysed by FTO; MAT1A [PMID 9175157]; MAT2A [PMID 9175157]; MAT2B [PMID 9175157].
METTL14 catalyses a step that precedes the step catalysed by AHCY [PMID 18769049]; AHCYL1; AHCYL2; FTO.
METTL14 controls consumption of S-adenosyl-L-methionine zwitterion.
METTL14 controls production of S-adenosyl-L-homocysteine zwitterion.
METTL14 is in a complex with METTL3 [PMID 14681455, 24316715, 29507755].